Automatic matches of the figure's words to Homo sapiens gene names (unchecked): IL1B, TF, TRG

Caption: A. Diagram showing the potential sites of modulation of the TGF-β signaling pathway by IL-1β or TNF-α in articular chondrocytes. Modulation may occur through mechanisms other than NF-κB/Smad7 activation including: 1 and 2. Enhancement of ubiquitination and/or proteosome-mediated degradation of Smad proteins and type I TGF-β receptors. Smad proteins can be targeted for ubiquitination at different points in the TGF-β signaling pathway; in the cytoplasm by Smurf E3 ligases, or in the nucleus by SCF class of E3 ubiquitin ligase complexes. Type I TGF-β receptors can be ubiquitinated by Smurf E3 ligases interacting with I-Smads. Further degradation by the 26S proteosome follows the ubiquitination process (–,,). 3. Interfering the interactions between Smad-activated TGF-β target genes and other transcription factors, co-activators and co-repressors. Transcription factors that interact with Smads include the JNK-dependent activated AP-1 (c-Jun) (,), as well as, co-repressors such as cSki/SnoN, c-Myc, Evi1, ATF3, TGIF, SNIP1, SIP1 and Tob (,). 4. Inhibitory effect upon Smad 3 phosphorylation. B. Postulated mechanisms responsible for inhibition of Smad pshosphorylation. TGF-β activated kinase 1 (TAK1) can directly inhibit Smad3 phosphorylation or can activate the JNK pathway leading to the formation of a cJun-Smad3 complex not compatible with Smad3-DNA interaction (,).
Paper: MODULATION OF TGF-β SIGNALING BY PROINFLAMMATORY CYTOKINES IN ARTICULAR CHONDROCYTES. Jorge A. Roman-Blas, et al. Osteoarthritis Cartilage. ;15(12):1367-1377. PMC2153443, F8
Pathway figure: TGFB SIGNALING BY PROINFLAMMATORY CYTOKINES IN ARTICULAR CHONDROCYTES
